Ionomycin (part 5 of 18)
Oryctolagus cuniculus, Comparative Toxicogenomics Database, MeSH D015759

- [Tetradecanoylphorbol Acetate co-treated with Ionomycin] results in increased expression of DCTN3 mRNA (PMID 25613284)
- [Tetradecanoylphorbol Acetate co-treated with Ionomycin] results in increased expression of DCUN1D3 mRNA (PMID 25613284)
- [Tetradecanoylphorbol Acetate co-treated with Ionomycin] results in increased expression of DCUN1D5 mRNA (PMID 25613284)
- [Tetradecanoylphorbol Acetate co-treated with Ionomycin] results in decreased expression of DDAH1 mRNA (PMID 25613284)
- [Tetradecanoylphorbol Acetate co-treated with Ionomycin] results in decreased expression of DDB2 mRNA (PMID 25613284)
- [Tetradecanoylphorbol Acetate co-treated with Ionomycin] results in increased expression of DDIAS mRNA (PMID 25613284)
- [Tetradecanoylphorbol Acetate co-treated with Ionomycin] results in increased expression of DDIT3 mRNA (PMID 25613284)
- [Tetradecanoylphorbol Acetate co-treated with Ionomycin] results in decreased expression of DDIT4 mRNA (PMID 25613284)
- [Tetradecanoylphorbol Acetate co-treated with Ionomycin] results in decreased expression of DDIT4L mRNA (PMID 25613284)
- [Tetradecanoylphorbol Acetate co-treated with Ionomycin] results in decreased expression of DDRGK1 mRNA (PMID 25613284)
- [Tetradecanoylphorbol Acetate co-treated with Ionomycin] results in increased expression of DDX1 mRNA (PMID 25613284)
- [Tetradecanoylphorbol Acetate co-treated with Ionomycin] results in increased expression of DDX10 mRNA (PMID 25613284)
- [Tetradecanoylphorbol Acetate co-treated with Ionomycin] results in decreased expression of DDX11 mRNA (PMID 25613284)
- [Tetradecanoylphorbol Acetate co-treated with Ionomycin] results in decreased expression of DDX17 mRNA (PMID 25613284)
- [Tetradecanoylphorbol Acetate co-treated with Ionomycin] results in increased expression of DDX18 mRNA (PMID 25613284)
- [Tetradecanoylphorbol Acetate co-treated with Ionomycin] results in increased expression of DDX21 mRNA (PMID 25613284)
- [Tetradecanoylphorbol Acetate co-treated with Ionomycin] results in increased expression of DDX27 mRNA (PMID 25613284)
- [Tetradecanoylphorbol Acetate co-treated with Ionomycin] results in increased expression of DDX31 mRNA (PMID 25613284)
- [Tetradecanoylphorbol Acetate co-treated with Ionomycin] results in increased expression of DDX3X mRNA (PMID 25613284)
- [Tetradecanoylphorbol Acetate co-treated with Ionomycin] results in increased expression of DDX46 mRNA (PMID 25613284)
- [Tetradecanoylphorbol Acetate co-treated with Ionomycin] results in increased expression of DDX47 mRNA (PMID 25613284)
- [Tetradecanoylphorbol Acetate co-treated with Ionomycin] results in increased expression of DDX52 mRNA (PMID 25613284)
- [Tetradecanoylphorbol Acetate co-treated with Ionomycin] results in increased expression of DDX54 mRNA (PMID 25613284)
- [Tetradecanoylphorbol Acetate co-treated with Ionomycin] results in decreased expression of DEDD mRNA (PMID 25613284)
- [Tetradecanoylphorbol Acetate co-treated with Ionomycin] results in decreased expression of DEDD2 mRNA (PMID 25613284)
- [Tetradecanoylphorbol Acetate co-treated with Ionomycin] results in decreased expression of DEF6 mRNA (PMID 25613284)
- [Tetradecanoylphorbol Acetate co-treated with Ionomycin] results in decreased expression of DEFB1 mRNA (PMID 25613284)
- [Tetradecanoylphorbol Acetate co-treated with Ionomycin] affects the expression of DEK mRNA (PMID 25613284)
- [Tetradecanoylphorbol Acetate co-treated with Ionomycin] results in increased expression of DENND2C mRNA (PMID 25613284)
- [Tetradecanoylphorbol Acetate co-treated with Ionomycin] results in decreased expression of DENND2D mRNA (PMID 25613284)
- [Tetradecanoylphorbol Acetate co-treated with Ionomycin] results in increased expression of DENND4A mRNA (PMID 25613284)
- [Tetradecanoylphorbol Acetate co-treated with Ionomycin] results in decreased expression of DENND5A mRNA (PMID 25613284)
- [Tetradecanoylphorbol Acetate co-treated with Ionomycin] results in decreased expression of DENND5B mRNA (PMID 25613284)
- [Tetradecanoylphorbol Acetate co-treated with Ionomycin] results in decreased expression of DENND6A mRNA (PMID 25613284)
- [Tetradecanoylphorbol Acetate co-treated with Ionomycin] results in decreased expression of DEPDC1B mRNA (PMID 25613284)
- [Tetradecanoylphorbol Acetate co-treated with Ionomycin] results in decreased expression of DERA mRNA (PMID 25613284)
- [Tetradecanoylphorbol Acetate co-treated with Ionomycin] results in increased expression of DESI1 mRNA (PMID 25613284)
- [Tetradecanoylphorbol Acetate co-treated with Ionomycin] results in increased expression of DESI2 mRNA (PMID 25613284)
- [Tetradecanoylphorbol Acetate co-treated with Ionomycin] results in decreased expression of DGAT1 mRNA (PMID 25613284)
- [Tetradecanoylphorbol Acetate co-treated with Ionomycin] results in decreased expression of DGAT2 mRNA (PMID 25613284)
- [Tetradecanoylphorbol Acetate co-treated with Ionomycin] results in decreased expression of DGKA mRNA (PMID 25613284)
- [Tetradecanoylphorbol Acetate co-treated with Ionomycin] results in increased expression of DGKD mRNA (PMID 25613284)
- [Tetradecanoylphorbol Acetate co-treated with Ionomycin] results in decreased expression of DGKE mRNA (PMID 25613284)
- [Tetradecanoylphorbol Acetate co-treated with Ionomycin] results in decreased expression of DGUOK mRNA (PMID 25613284)
- [Tetradecanoylphorbol Acetate co-treated with Ionomycin] results in increased expression of DHCR24 mRNA (PMID 25613284)
- [Tetradecanoylphorbol Acetate co-treated with Ionomycin] results in decreased expression of DHDH mRNA (PMID 25613284)
- [Tetradecanoylphorbol Acetate co-treated with Ionomycin] results in decreased expression of DHRS1 mRNA (PMID 25613284)
- [Tetradecanoylphorbol Acetate co-treated with Ionomycin] results in decreased expression of DHRS11 mRNA (PMID 25613284)
- [Tetradecanoylphorbol Acetate co-treated with Ionomycin] results in decreased expression of DHRS3 mRNA (PMID 25613284)
- [Tetradecanoylphorbol Acetate co-treated with Ionomycin] results in decreased expression of DHRS4 mRNA (PMID 25613284)
- [Tetradecanoylphorbol Acetate co-treated with Ionomycin] results in decreased expression of DHRS7 mRNA (PMID 25613284)
- [Tetradecanoylphorbol Acetate co-treated with Ionomycin] results in increased expression of DHRS9 mRNA (PMID 25613284)
- [Tetradecanoylphorbol Acetate co-treated with Ionomycin] results in increased expression of DHX15 mRNA (PMID 25613284)
- [Tetradecanoylphorbol Acetate co-treated with Ionomycin] results in increased expression of DHX30 mRNA (PMID 25613284)
- [Tetradecanoylphorbol Acetate co-treated with Ionomycin] results in increased expression of DHX33 mRNA (PMID 25613284)
- [Tetradecanoylphorbol Acetate co-treated with Ionomycin] results in decreased expression of DHX34 mRNA (PMID 25613284)
- [Tetradecanoylphorbol Acetate co-treated with Ionomycin] results in increased expression of DHX37 mRNA (PMID 25613284)
- [Tetradecanoylphorbol Acetate co-treated with Ionomycin] results in decreased expression of DHX58 mRNA (PMID 25613284)
- [Tetradecanoylphorbol Acetate co-treated with Ionomycin] results in increased expression of DIAPH3 mRNA (PMID 25613284)
- [Tetradecanoylphorbol Acetate co-treated with Ionomycin] results in decreased expression of DICER1 mRNA (PMID 25613284)
- [Tetradecanoylphorbol Acetate co-treated with Ionomycin] results in increased expression of DIMT1 mRNA (PMID 25613284)
- [Tetradecanoylphorbol Acetate co-treated with Ionomycin] results in decreased expression of DIP2A mRNA (PMID 25613284)
- [Tetradecanoylphorbol Acetate co-treated with Ionomycin] results in increased expression of DIRAS2 mRNA (PMID 25613284)
- [Tetradecanoylphorbol Acetate co-treated with Ionomycin] results in increased expression of DISP1 mRNA (PMID 25613284)
- [Tetradecanoylphorbol Acetate co-treated with Ionomycin] results in increased expression of DKC1 mRNA (PMID 25613284)
- [Tetradecanoylphorbol Acetate co-treated with Ionomycin] results in increased expression of DKK1 mRNA (PMID 25613284)
- [Tetradecanoylphorbol Acetate co-treated with Ionomycin] results in increased expression of DKKL1 mRNA (PMID 25613284)
- [Tetradecanoylphorbol Acetate co-treated with Ionomycin] results in increased expression of DLAT mRNA (PMID 25613284)
- [Tetradecanoylphorbol Acetate co-treated with Ionomycin] results in decreased expression of DLC1 mRNA (PMID 25613284)
- [Tetradecanoylphorbol Acetate co-treated with Ionomycin] results in increased expression of DLD mRNA (PMID 25613284)
- [Tetradecanoylphorbol Acetate co-treated with Ionomycin] results in decreased expression of DLG1 mRNA (PMID 25613284)
- [Tetradecanoylphorbol Acetate co-treated with Ionomycin] results in decreased expression of DLG3 mRNA (PMID 25613284)
- [Tetradecanoylphorbol Acetate co-treated with Ionomycin] affects the expression of DLGAP5 mRNA (PMID 25613284)
- [Tetradecanoylphorbol Acetate co-treated with Ionomycin] results in decreased expression of DLL1 mRNA (PMID 25613284)
- [Tetradecanoylphorbol Acetate co-treated with Ionomycin] results in increased expression of DLX3 mRNA (PMID 25613284)
- [Tetradecanoylphorbol Acetate co-treated with Ionomycin] results in increased expression of DMAC1 mRNA (PMID 25613284)
- [Tetradecanoylphorbol Acetate co-treated with Ionomycin] results in increased expression of DMAP1 mRNA (PMID 25613284)
- [Tetradecanoylphorbol Acetate co-treated with Ionomycin] results in decreased expression of DMBT1 mRNA (PMID 25613284)
- [Tetradecanoylphorbol Acetate co-treated with Ionomycin] results in decreased expression of DMTF1 mRNA (PMID 25613284)
- [Tetradecanoylphorbol Acetate co-treated with Ionomycin] results in decreased expression of DMXL2 mRNA (PMID 25613284)
- [Tetradecanoylphorbol Acetate co-treated with Ionomycin] results in increased expression of DNA2 mRNA (PMID 25613284)
- [Tetradecanoylphorbol Acetate co-treated with Ionomycin] results in decreased expression of DNAAF11 mRNA (PMID 25613284)
- [Tetradecanoylphorbol Acetate co-treated with Ionomycin] results in increased expression of DNAH17 mRNA (PMID 25613284)
- [Tetradecanoylphorbol Acetate co-treated with Ionomycin] results in decreased expression of DNAH9 mRNA (PMID 25613284)
- [Tetradecanoylphorbol Acetate co-treated with Ionomycin] results in increased expression of DNAJA1 mRNA (PMID 25613284)
- [Tetradecanoylphorbol Acetate co-treated with Ionomycin] results in increased expression of DNAJA2 mRNA (PMID 25613284)
- [Tetradecanoylphorbol Acetate co-treated with Ionomycin] results in decreased expression of DNAJB12 mRNA (PMID 25613284)
- [Tetradecanoylphorbol Acetate co-treated with Ionomycin] affects the expression of DNAJB9 mRNA (PMID 25613284)
- [Tetradecanoylphorbol Acetate co-treated with Ionomycin] results in increased expression of DNAJC10 mRNA (PMID 25613284)
- [Tetradecanoylphorbol Acetate co-treated with Ionomycin] results in increased expression of DNAJC15 mRNA (PMID 25613284)
- [Tetradecanoylphorbol Acetate co-treated with Ionomycin] results in increased expression of DNAJC18 mRNA (PMID 25613284)
- [Tetradecanoylphorbol Acetate co-treated with Ionomycin] results in increased expression of DNAJC21 mRNA (PMID 25613284)
- [Tetradecanoylphorbol Acetate co-treated with Ionomycin] results in increased expression of DNAJC27 mRNA (PMID 25613284)
- [Tetradecanoylphorbol Acetate co-treated with Ionomycin] results in increased expression of DNAJC9 mRNA (PMID 25613284)
- [Tetradecanoylphorbol Acetate co-treated with Ionomycin] results in increased expression of DNASE1 mRNA (PMID 25613284)
- [Tetradecanoylphorbol Acetate co-treated with Ionomycin] results in decreased expression of DNASE1L1 mRNA (PMID 25613284)
- [Tetradecanoylphorbol Acetate co-treated with Ionomycin] results in decreased expression of DNASE1L3 mRNA (PMID 25613284)
- [Tetradecanoylphorbol Acetate co-treated with Ionomycin] results in decreased expression of DNASE2 mRNA (PMID 25613284)
- [Tetradecanoylphorbol Acetate co-treated with Ionomycin] results in increased expression of DNM1L mRNA (PMID 25613284)
- [Tetradecanoylphorbol Acetate co-treated with Ionomycin] results in increased expression of DNMT1 mRNA (PMID 25613284)
- [Tetradecanoylphorbol Acetate co-treated with Ionomycin] results in increased expression of DNMT3A mRNA (PMID 25613284)
- [Tetradecanoylphorbol Acetate co-treated with Ionomycin] results in decreased expression of DNPEP mRNA (PMID 25613284)
- [Tetradecanoylphorbol Acetate co-treated with Ionomycin] results in increased expression of DNTTIP2 mRNA (PMID 25613284)
- [Tetradecanoylphorbol Acetate co-treated with Ionomycin] results in decreased expression of DOCK10 mRNA (PMID 25613284)
- [Tetradecanoylphorbol Acetate co-treated with Ionomycin] results in decreased expression of DOCK8 mRNA (PMID 25613284)
- [Tetradecanoylphorbol Acetate co-treated with Ionomycin] results in decreased expression of DOK1 mRNA (PMID 25613284)
- [Tetradecanoylphorbol Acetate co-treated with Ionomycin] results in decreased expression of DOK2 mRNA (PMID 25613284)
- [Tetradecanoylphorbol Acetate co-treated with Ionomycin] results in increased expression of DONSON mRNA (PMID 25613284)
- [Tetradecanoylphorbol Acetate co-treated with Ionomycin] results in decreased expression of DOP1B mRNA (PMID 25613284)
- [Tetradecanoylphorbol Acetate co-treated with Ionomycin] affects the expression of DPAGT1 mRNA (PMID 25613284)
- [Tetradecanoylphorbol Acetate co-treated with Ionomycin] results in decreased expression of DPEP2 mRNA (PMID 25613284)
- [Tetradecanoylphorbol Acetate co-treated with Ionomycin] results in increased expression of DPH5 mRNA (PMID 25613284)
- [Tetradecanoylphorbol Acetate co-treated with Ionomycin] affects the expression of DPH6 mRNA (PMID 25613284)
- [Tetradecanoylphorbol Acetate co-treated with Ionomycin] results in increased expression of DPP3 mRNA (PMID 25613284)
- [Tetradecanoylphorbol Acetate co-treated with Ionomycin] results in decreased expression of DPY19L1 mRNA (PMID 25613284)
- [Tetradecanoylphorbol Acetate co-treated with Ionomycin] results in increased expression of DPY30 mRNA (PMID 25613284)
- [Tetradecanoylphorbol Acetate co-treated with Ionomycin] affects the expression of DRAM1 mRNA (PMID 25613284)
- [Tetradecanoylphorbol Acetate co-treated with Ionomycin] results in increased expression of DRG1 mRNA (PMID 25613284)
- [Tetradecanoylphorbol Acetate co-treated with Ionomycin] results in increased expression of DROSHA mRNA (PMID 25613284)
- [Tetradecanoylphorbol Acetate co-treated with Ionomycin] results in decreased expression of DSE mRNA (PMID 25613284)
- [Tetradecanoylphorbol Acetate co-treated with Ionomycin] results in decreased expression of DSTN mRNA (PMID 25613284)
- [Tetradecanoylphorbol Acetate co-treated with Ionomycin] results in decreased expression of DSTYK mRNA (PMID 25613284)
- [Tetradecanoylphorbol Acetate co-treated with Ionomycin] results in increased expression of DTD1 mRNA (PMID 25613284)
- [Tetradecanoylphorbol Acetate co-treated with Ionomycin] results in increased expression of DTL mRNA (PMID 25613284)
- [Tetradecanoylphorbol Acetate co-treated with Ionomycin] results in increased expression of DTNB mRNA (PMID 25613284)
- [Tetradecanoylphorbol Acetate co-treated with Ionomycin] results in decreased expression of DTWD1 mRNA (PMID 25613284)
- [Tetradecanoylphorbol Acetate co-treated with Ionomycin] results in decreased expression of DTX3L mRNA (PMID 25613284)
- [Tetradecanoylphorbol Acetate co-treated with Ionomycin] results in decreased expression of DTX4 mRNA (PMID 25613284)
- [Tetradecanoylphorbol Acetate co-treated with Ionomycin] results in increased expression of DTYMK mRNA (PMID 25613284)
- [Tetradecanoylphorbol Acetate co-treated with Ionomycin] results in increased expression of DUS4L mRNA (PMID 25613284)
- [Tetradecanoylphorbol Acetate co-treated with Ionomycin] results in increased expression of DUSP1 mRNA (PMID 25613284)
- [Tetradecanoylphorbol Acetate co-treated with Ionomycin] results in increased expression of DUSP10 mRNA (PMID 25613284)
- [Tetradecanoylphorbol Acetate co-treated with Ionomycin] results in increased expression of DUSP2 mRNA (PMID 25613284)
- [Tetradecanoylphorbol Acetate co-treated with Ionomycin] affects the expression of DUSP22 mRNA (PMID 25613284)
- [Tetradecanoylphorbol Acetate co-treated with Ionomycin] results in increased expression of DUSP4 mRNA (PMID 25613284)
- [Tetradecanoylphorbol Acetate co-treated with Ionomycin] results in increased expression of DUSP5 mRNA (PMID 25613284)
- [Tetradecanoylphorbol Acetate co-treated with Ionomycin] results in increased expression of DUSP6 mRNA (PMID 25613284)
- [Tetradecanoylphorbol Acetate co-treated with Ionomycin] results in decreased expression of DUSP7 mRNA (PMID 25613284)
- [Tetradecanoylphorbol Acetate co-treated with Ionomycin] results in increased expression of DUT mRNA (PMID 25613284)
- [Tetradecanoylphorbol Acetate co-treated with Ionomycin] results in decreased expression of DYM mRNA (PMID 25613284)
- [Tetradecanoylphorbol Acetate co-treated with Ionomycin] results in increased expression of DYNC1I1 mRNA (PMID 25613284)
- [Tetradecanoylphorbol Acetate co-treated with Ionomycin] results in decreased expression of DYNC2I2 mRNA (PMID 25613284)
- [Tetradecanoylphorbol Acetate co-treated with Ionomycin] results in increased expression of DYNLL2 mRNA (PMID 25613284)
- [Tetradecanoylphorbol Acetate co-treated with Ionomycin] results in increased expression of DYNLT1 mRNA (PMID 25613284)
- [Tetradecanoylphorbol Acetate co-treated with Ionomycin] results in decreased expression of DYNLT3 mRNA (PMID 25613284)
- [Tetradecanoylphorbol Acetate co-treated with Ionomycin] results in decreased expression of DYRK1B mRNA (PMID 25613284)
- [Tetradecanoylphorbol Acetate co-treated with Ionomycin] results in decreased expression of DYRK2 mRNA (PMID 25613284)
- [Tetradecanoylphorbol Acetate co-treated with Ionomycin] results in increased expression of DYRK3 mRNA (PMID 25613284)
- [Tetradecanoylphorbol Acetate co-treated with Ionomycin] results in decreased expression of DYSF mRNA (PMID 25613284)
- [Tetradecanoylphorbol Acetate co-treated with Ionomycin] results in increased expression of E2F1 mRNA (PMID 25613284)
- [Tetradecanoylphorbol Acetate co-treated with Ionomycin] results in decreased expression of E2F7 mRNA (PMID 25613284)
- [Tetradecanoylphorbol Acetate co-treated with Ionomycin] results in decreased expression of E4F1 mRNA (PMID 25613284)
- [Tetradecanoylphorbol Acetate co-treated with Ionomycin] results in decreased expression of EAF1 mRNA (PMID 25613284)
- [Tetradecanoylphorbol Acetate co-treated with Ionomycin] results in increased expression of EAF2 mRNA (PMID 25613284)
- [Tetradecanoylphorbol Acetate co-treated with Ionomycin] results in increased expression of EBF1 mRNA (PMID 25613284)
- [Tetradecanoylphorbol Acetate co-treated with Ionomycin] results in increased expression of EBNA1BP2 mRNA (PMID 25613284)
- [Tetradecanoylphorbol Acetate co-treated with Ionomycin] results in increased expression of EBP mRNA (PMID 25613284)
- [Tetradecanoylphorbol Acetate co-treated with Ionomycin] results in decreased expression of EBPL mRNA (PMID 25613284)
- [Tetradecanoylphorbol Acetate co-treated with Ionomycin] results in increased expression of ECD mRNA (PMID 25613284)
- [Tetradecanoylphorbol Acetate co-treated with Ionomycin] results in increased expression of ECE1 mRNA (PMID 25613284)
- [Tetradecanoylphorbol Acetate co-treated with Ionomycin] results in decreased expression of ECHDC1 mRNA (PMID 25613284)
- [Tetradecanoylphorbol Acetate co-treated with Ionomycin] results in decreased expression of ECM1 mRNA (PMID 25613284)
- [Tetradecanoylphorbol Acetate co-treated with Ionomycin] results in increased expression of ECSIT mRNA (PMID 25613284)
- [Tetradecanoylphorbol Acetate co-treated with Ionomycin] results in increased expression of ECT2 mRNA (PMID 25613284)
- [Tetradecanoylphorbol Acetate co-treated with Ionomycin] results in decreased expression of EDEM1 mRNA (PMID 25613284)
- [Tetradecanoylphorbol Acetate co-treated with Ionomycin] results in increased expression of EDNRB mRNA (PMID 25613284)
- [Tetradecanoylphorbol Acetate co-treated with Ionomycin] results in increased expression of EEA1 mRNA (PMID 25613284)
- [Tetradecanoylphorbol Acetate co-treated with Ionomycin] results in increased expression of EED mRNA (PMID 25613284)
- [Tetradecanoylphorbol Acetate co-treated with Ionomycin] results in increased expression of EEF1E1 mRNA (PMID 25613284)
- [Tetradecanoylphorbol Acetate co-treated with Ionomycin] results in decreased expression of EEF2K mRNA (PMID 25613284)
- [Tetradecanoylphorbol Acetate co-treated with Ionomycin] results in decreased expression of EEPD1 mRNA (PMID 25613284)
- [Tetradecanoylphorbol Acetate co-treated with Ionomycin] results in decreased expression of EFCAB11 mRNA (PMID 25613284)
- [Tetradecanoylphorbol Acetate co-treated with Ionomycin] results in decreased expression of EFCAB14 mRNA (PMID 25613284)
- [Tetradecanoylphorbol Acetate co-treated with Ionomycin] results in decreased expression of EFCAB2 mRNA (PMID 25613284)
- [Tetradecanoylphorbol Acetate co-treated with Ionomycin] results in increased expression of EFCAB7 mRNA (PMID 25613284)
- [Tetradecanoylphorbol Acetate co-treated with Ionomycin] results in decreased expression of EFHC1 mRNA (PMID 25613284)
- [Tetradecanoylphorbol Acetate co-treated with Ionomycin] results in increased expression of EFL1 mRNA (PMID 25613284)
- [Tetradecanoylphorbol Acetate co-treated with Ionomycin] results in increased expression of EFNA3 mRNA (PMID 25613284)
- [Tetradecanoylphorbol Acetate co-treated with Ionomycin] results in increased expression of EFTUD2 mRNA (PMID 25613284)
- [Tetradecanoylphorbol Acetate co-treated with Ionomycin] results in increased expression of EGLN1 mRNA (PMID 25613284)
- [Tetradecanoylphorbol Acetate co-treated with Ionomycin] results in decreased expression of EGLN3 mRNA (PMID 25613284)
- [Tetradecanoylphorbol Acetate co-treated with Ionomycin] results in increased expression of EGR1 mRNA (PMID 25613284)
- [Tetradecanoylphorbol Acetate co-treated with Ionomycin] results in increased expression of EGR2 mRNA (PMID 25613284)
- [Tetradecanoylphorbol Acetate co-treated with Ionomycin] results in increased expression of EGR3 mRNA (PMID 25613284)
- [Tetradecanoylphorbol Acetate co-treated with Ionomycin] results in decreased expression of EHBP1L1 mRNA (PMID 25613284)
- [Tetradecanoylphorbol Acetate co-treated with Ionomycin] affects the expression of EHD3 mRNA (PMID 25613284)
- [Tetradecanoylphorbol Acetate co-treated with Ionomycin] results in decreased expression of EHMT2 mRNA (PMID 25613284)
- [Tetradecanoylphorbol Acetate co-treated with Ionomycin] results in increased expression of EI24 mRNA (PMID 25613284)
- [Tetradecanoylphorbol Acetate co-treated with Ionomycin] results in increased expression of EIF1AX mRNA (PMID 25613284)
- [Tetradecanoylphorbol Acetate co-treated with Ionomycin] results in increased expression of EIF1B mRNA (PMID 25613284)
- [Tetradecanoylphorbol Acetate co-treated with Ionomycin] results in increased expression of EIF2A mRNA (PMID 25613284)
- [Tetradecanoylphorbol Acetate co-treated with Ionomycin] results in decreased expression of EIF2AK2 mRNA (PMID 25613284)
- [Tetradecanoylphorbol Acetate co-treated with Ionomycin] results in decreased expression of EIF2AK3 mRNA (PMID 25613284)
- [Tetradecanoylphorbol Acetate co-treated with Ionomycin] results in decreased expression of EIF2AK4 mRNA (PMID 25613284)
- [Tetradecanoylphorbol Acetate co-treated with Ionomycin] results in increased expression of EIF2B3 mRNA (PMID 25613284)
- [Tetradecanoylphorbol Acetate co-treated with Ionomycin] results in increased expression of EIF2B4 mRNA (PMID 25613284)
- [Tetradecanoylphorbol Acetate co-treated with Ionomycin] results in increased expression of EIF2B5 mRNA (PMID 25613284)
- [Tetradecanoylphorbol Acetate co-treated with Ionomycin] results in increased expression of EIF2D mRNA (PMID 25613284)
- [Tetradecanoylphorbol Acetate co-treated with Ionomycin] results in increased expression of EIF2S1 mRNA (PMID 25613284)
- [Tetradecanoylphorbol Acetate co-treated with Ionomycin] results in increased expression of EIF2S2 mRNA (PMID 25613284)
- [Tetradecanoylphorbol Acetate co-treated with Ionomycin] results in increased expression of EIF3A mRNA (PMID 25613284)
- [Tetradecanoylphorbol Acetate co-treated with Ionomycin] results in increased expression of EIF3B mRNA (PMID 25613284)
- [Tetradecanoylphorbol Acetate co-treated with Ionomycin] results in increased expression of EIF3D mRNA (PMID 25613284)
- [Tetradecanoylphorbol Acetate co-treated with Ionomycin] results in increased expression of EIF3E mRNA (PMID 25613284)
- [Tetradecanoylphorbol Acetate co-treated with Ionomycin] results in increased expression of EIF3I mRNA (PMID 25613284)
- [Tetradecanoylphorbol Acetate co-treated with Ionomycin] results in increased expression of EIF3J mRNA (PMID 25613284)
- [Tetradecanoylphorbol Acetate co-treated with Ionomycin] results in increased expression of EIF3M mRNA (PMID 25613284)
- [Tetradecanoylphorbol Acetate co-treated with Ionomycin] results in increased expression of EIF4A2 mRNA (PMID 25613284)
- [Tetradecanoylphorbol Acetate co-treated with Ionomycin] results in increased expression of EIF4E mRNA (PMID 25613284)
- [Tetradecanoylphorbol Acetate co-treated with Ionomycin] results in increased expression of EIF4E1B mRNA (PMID 25613284)
- [Tetradecanoylphorbol Acetate co-treated with Ionomycin] results in decreased expression of EIF4E2 mRNA (PMID 25613284)
- [Tetradecanoylphorbol Acetate co-treated with Ionomycin] results in decreased expression of EIF4E3 mRNA (PMID 25613284)
- [Tetradecanoylphorbol Acetate co-treated with Ionomycin] results in increased expression of EIF4EBP1 mRNA (PMID 25613284)
- [Tetradecanoylphorbol Acetate co-treated with Ionomycin] results in increased expression of EIF4G1 mRNA (PMID 25613284)
- [Tetradecanoylphorbol Acetate co-treated with Ionomycin] results in increased expression of ELAC2 mRNA (PMID 25613284)
- [Tetradecanoylphorbol Acetate co-treated with Ionomycin] results in increased expression of ELAVL1 mRNA (PMID 25613284)
- [Tetradecanoylphorbol Acetate co-treated with Ionomycin] results in decreased expression of ELF2 mRNA (PMID 25613284)
- [Tetradecanoylphorbol Acetate co-treated with Ionomycin] results in decreased expression of ELF4 mRNA (PMID 25613284)
- [Tetradecanoylphorbol Acetate co-treated with Ionomycin] results in decreased expression of ELK3 mRNA (PMID 25613284)
- [Tetradecanoylphorbol Acetate co-treated with Ionomycin] results in decreased expression of ELL3 mRNA (PMID 25613284)
- [Tetradecanoylphorbol Acetate co-treated with Ionomycin] results in increased expression of ELOB mRNA (PMID 25613284)
- [Tetradecanoylphorbol Acetate co-treated with Ionomycin] results in increased expression of ELOC mRNA (PMID 25613284)
- [Tetradecanoylphorbol Acetate co-treated with Ionomycin] results in increased expression of ELOVL3 mRNA (PMID 25613284)
- [Tetradecanoylphorbol Acetate co-treated with Ionomycin] results in increased expression of ELOVL5 mRNA (PMID 25613284)
- [Tetradecanoylphorbol Acetate co-treated with Ionomycin] results in increased expression of ELOVL6 mRNA (PMID 25613284)
- [Tetradecanoylphorbol Acetate co-treated with Ionomycin] results in increased expression of ELP2 mRNA (PMID 25613284)
- [Tetradecanoylphorbol Acetate co-treated with Ionomycin] affects the expression of ELP4 mRNA (PMID 25613284)
- [Tetradecanoylphorbol Acetate co-treated with Ionomycin] results in increased expression of ELP5 mRNA (PMID 25613284)
- [Tetradecanoylphorbol Acetate co-treated with Ionomycin] results in increased expression of EMB mRNA (PMID 25613284)
- [Tetradecanoylphorbol Acetate co-treated with Ionomycin] results in decreased expression of EMC9 mRNA (PMID 25613284)
- [Tetradecanoylphorbol Acetate co-treated with Ionomycin] results in decreased expression of EME1 mRNA (PMID 25613284)
- [Tetradecanoylphorbol Acetate co-treated with Ionomycin] results in increased expression of EMG1 mRNA (PMID 25613284)
- [Tetradecanoylphorbol Acetate co-treated with Ionomycin] results in decreased expression of EML3 mRNA (PMID 25613284)
- [Tetradecanoylphorbol Acetate co-treated with Ionomycin] results in decreased expression of EML4 mRNA (PMID 25613284)
- [Tetradecanoylphorbol Acetate co-treated with Ionomycin] results in decreased expression of ENO3 mRNA (PMID 25613284)
- [Tetradecanoylphorbol Acetate co-treated with Ionomycin] results in decreased expression of ENPEP mRNA (PMID 25613284)
- [Tetradecanoylphorbol Acetate co-treated with Ionomycin] results in increased expression of ENPP1 mRNA (PMID 25613284)
- [Tetradecanoylphorbol Acetate co-treated with Ionomycin] results in increased expression of ENPP2 mRNA (PMID 25613284)
- [Tetradecanoylphorbol Acetate co-treated with Ionomycin] results in decreased expression of ENTPD3 mRNA (PMID 25613284)
- [Tetradecanoylphorbol Acetate co-treated with Ionomycin] results in increased expression of ENY2 mRNA (PMID 25613284)
- [Tetradecanoylphorbol Acetate co-treated with Ionomycin] results in increased expression of EOGT mRNA (PMID 25613284)
- [Tetradecanoylphorbol Acetate co-treated with Ionomycin] results in decreased expression of EP300 mRNA (PMID 25613284)
- [Tetradecanoylphorbol Acetate co-treated with Ionomycin] results in decreased expression of EPB41 mRNA (PMID 25613284)
- [Tetradecanoylphorbol Acetate co-treated with Ionomycin] results in decreased expression of EPB41L3 mRNA (PMID 25613284)
- [Tetradecanoylphorbol Acetate co-treated with Ionomycin] results in decreased expression of EPC1 mRNA (PMID 25613284)
- [Tetradecanoylphorbol Acetate co-treated with Ionomycin] affects the expression of EPCAM mRNA (PMID 25613284)
- [Tetradecanoylphorbol Acetate co-treated with Ionomycin] results in decreased expression of EPG5 mRNA (PMID 25613284)
